RHEA:39647: dTDP-4-amino-4,6-dideoxy-D-glucose ammonia-lyase

Enzyme classification: EC 4.3.1.30, dTDP-4-amino-4,6-dideoxy-D-glucose ammonia-lyase
Equation: dTDP-4-amino-4,6-dideoxy-alpha-D-glucose + AH2 + S-adenosyl-L-methionine = dTDP-3-dehydro-4,6-dideoxy-alpha-D-glucose + 5'-deoxyadenosine + L-methionine + A + NH4(+) + H(+)
Left side:
- dTDP-4-amino-4,6-dideoxy-alpha-D-glucose [dTDP-4-amino-4,6-dideoxy-α-D-glucose(1−)]: CHEBI:68501; formula C16H26N3O14P2, charge -1; SMILES Cc1cn([C@H]2C[C@H](O)[C@@H](COP(=O)([O-])OP(=O)([O-])O[C@H]3O[C@H](C)[C@@H]([NH3+])[C@H](O)[C@H]3O)O2)c(=O)[nH]c1=O
- AH2 [hydrogen donor]: CHEBI:17499; formula H2R, charge 0; SMILES [H]*[H]
- S-adenosyl-L-methionine [S-adenosyl-L-methionine zwitterion]: CHEBI:59789; formula C15H23N6O5S, charge 1; SMILES C[S+](CC[C@H]([NH3+])C(=O)[O-])C[C@H]1O[C@@H](n2cnc3c(N)ncnc32)[C@H](O)[C@@H]1O
Right side:
- dTDP-3-dehydro-4,6-dideoxy-alpha-D-glucose [dTDP-3-dehydro-4,6-dideoxy-α-D-glucose(2−)]: CHEBI:76280; formula C16H22N2O14P2, charge -2; SMILES Cc1cn([C@H]2C[C@H](O)[C@@H](COP(=O)([O-])OP(=O)([O-])O[C@H]3O[C@H](C)CC(=O)[C@H]3O)O2)c(=O)[nH]c1=O
- 5'-deoxyadenosine: CHEBI:17319; formula C10H13N5O3, charge 0; SMILES C[C@H]1O[C@@H](n2cnc3c(N)ncnc32)[C@H](O)[C@@H]1O
- L-methionine [L-methionine zwitterion]: CHEBI:57844; formula C5H11NO2S, charge 0; SMILES CSCC[C@H]([NH3+])C(=O)[O-]
- A [hydrogen acceptor]: CHEBI:13193; formula R, charge 0; SMILES *
- NH4(+) [ammonium]: CHEBI:28938; formula H4N, charge 1; SMILES [NH4+]
- H(+) [hydron]: CHEBI:15378; formula H, charge 1; SMILES [H+]
Reaction SMILES (left to right): CC1=CN([C@H]2C[C@H](O)[C@@H](COP(=O)([O-])OP(=O)([O-])O[C@H]3O[C@H](C)[C@@H]([NH3+])[C@H](O)[C@H]3O)O2)C(=O)NC1=O.[H]*[H].C[S+](CC[C@H]([NH3+])C(=O)[O-])C[C@H]1O[C@@H](N2C=NC3=C2N=CN=C3N)[C@H](O)[C@@H]1O>>CC1=CN([C@H]2C[C@H](O)[C@@H](COP(=O)([O-])OP(=O)([O-])O[C@H]3O[C@H](C)CC(=O)[C@H]3O)O2)C(=O)NC1=O.C[C@H]1O[C@@H](N2C=NC3=C(N)N=CN=C32)[C@H](O)[C@@H]1O.CSCC[C@H]([NH3+])C(=O)[O-].*.[H][N+]([H])([H])[H].[H+]
Status: approved, chemically balanced.
Cross-references: MetaCyc RXN-12769; KEGG R08583

Enzymes curated in Swiss-Prot (1 proteins, 1 organisms):
- Streptomyces venezuelae: desII, dTDP-4-amino-4,6-dideoxy-D-glucose ammonia-lyase (Q9ZGH1; experimental; PMID:16187386, PMID:19746907, PMID:20121093)

Literature: PMID:21513273, PMID:19746907, PMID:20121093
